# (alpha-D-Mannosyl)8-beta-D-mannosyl-diacetylchitobiosyldiphosphodolichol
KEGG compound C05868

## Properties
  Formula: C90H154N2O62P2(C5H8)n

## Pathways
  N-Glycan biosynthesis (map00510)
  Metabolic pathways (map01100)

## Networks
  N-Glycan biosynthesis (nt06015)

## Classification
  Lipids > PR  Prenol lipids > PR03 Polyprenols > PR0309 Dolichol diphosphates

## Comment
  Same as: G00007

## Cross-references
  PubChem: 8161
